asparagine synthetase 1 (Asparagine synthetase [glutamine-hydrolyzing] 1, ASN1, UniProt P49078)

Organism: Arabidopsis thaliana
EC: 6.3.5.4
Copies in the complex: 2

Function:
Essential for nitrogen assimilation, distribution and remobilization within the plant via the phloem.

Reactions catalysed:
L-Aspartic acid + Adenosine triphosphate + Ammonium => L-Asparagine + Adenosine monophosphate + Pyrophosphate + Hydrogen Ion
L-Aspartic acid + Adenosine triphosphate + L-Glutamine + Water => Adenosine monophosphate + Pyrophosphate + L-Glutamic acid + L-Asparagine + Hydrogen Ion